kop (ZFIN:ZDB-GENE-051113-97)
GO-CAM causal activity model. Organism: Danio rerio.

Annotated activities:
- s100pbp has no recorded biological process [no data found: GO_REF:0000015]
Other statements:
- s100pbp (located in nucleus) [mutant phenotype: PMID 16129886]